OptFlux repository model iOG654: Carotenoid biosynthesis
Organism: Natronomonas pharaonis
8 reactions.
The model file names no subsystems; reactions are grouped by the subsystem or pathway that their identifiers have in BiGG, VMH, KEGG or MetaCyc, so a group may be only a fragment of its pathway.

1. Geranylgeranyl-diphosphate:geranylgeranyl-diphosphate
   2 Geranylgeranyl diphosphate → Pyrophosphate + Prephytoene diphosphate + H+  (intracellular)

2. Prephytoene diphosphate:geranylgeranyl-diphosphate
   Prephytoene diphosphate + NADPH → Pyrophosphate + NADP+ + Phytoene + 2 H+  (intracellular)

3. CrtI
   Phytoene → Phytofluene + Hydrogen  (intracellular)

4. CrtI
   Phytofluene → zeta-Carotene + 2 H+  (intracellular)

5. 1.14.99.30
   zeta-Carotene → Neurosporene + Hydrogen  (intracellular)

6. Neurosporene, hydrogen-donor:oxygen oxidoreductase
   Neurosporene + Oxygen + NADPH + H+ → Lycopene + 2 H2O + NADP+  (intracellular)

7. Lycopene cyclase
   Lycopene → gamma-Carotene  (intracellular)

8. Lycopene cyclase
   gamma-Carotene + NADPH → beta-Carotene + NADP+ + H+  (intracellular)